Glucose
Macaca mulatta, Comparative Toxicogenomics Database, MeSH D005947

Glucose results in increased secretion of protein:
- INS (PMID 23884882)
- INS1 (PMID 26563389)

Interactions in context:
- [Dietary Fats co-treated with Glucose] results in decreased expression of FOXO1 mRNA (PMID 23884882)
- [Dietary Fats co-treated with Glucose] results in decreased expression of FOXO1 protein (PMID 23884882)
- Resveratrol inhibits the reaction [[Dietary Fats co-treated with Glucose] results in decreased expression of FOXO1 mRNA] (PMID 23884882)
- Resveratrol inhibits the reaction [[Dietary Fats co-treated with Glucose] results in decreased expression of FOXO1 protein] (PMID 23884882)
- Rimonabant inhibits the reaction [Glucose results in increased secretion of INS1 protein] (PMID 26563389)
- RPS6KB1 protein affects the reaction [Sirolimus inhibits the reaction [Glucose results in increased secretion of INS1 protein]] (PMID 26563389)
- Sirolimus inhibits the reaction [Glucose results in increased secretion of INS1 protein] (PMID 26563389)
- Sirolimus inhibits the reaction [Rimonabant inhibits the reaction [Glucose results in increased secretion of INS1 protein]] (PMID 26563389)
- [Dietary Fats co-treated with Glucose] results in decreased expression of NKX2-2 mRNA (PMID 23884882)
- Resveratrol inhibits the reaction [[Dietary Fats co-treated with Glucose] results in decreased expression of NKX2-2 mRNA] (PMID 23884882)
- Resveratrol inhibits the reaction [[Dietary Fats co-treated with Glucose] results in decreased expression of NKX2-2 protein] (PMID 23884882)
- [Dietary Fats co-treated with Glucose] results in decreased expression of NKX6-1 mRNA (PMID 23884882)
- Resveratrol inhibits the reaction [[Dietary Fats co-treated with Glucose] results in decreased expression of NKX6-1 mRNA] (PMID 23884882)
- Resveratrol inhibits the reaction [[Dietary Fats co-treated with Glucose] results in decreased expression of NKX6-1 protein] (PMID 23884882)
